β-D-mannosyl phosphomycoketide biosynthesis

Organisms with evidence: Mycobacterium tuberculosis H37Rv
Source: MetaCyc
The source copy stores no step order; order and directions below are inferred from shared metabolites.

Identifier: PWY-7740
Synonyms: β-D-mannosyl phosphomycoketide biosynthesis
Pathway class: Fatty Acid and Lipid Biosynthesis
Expected taxonomic range: Nocardiaceae; Mycobacteriaceae

Reactions in order:
1. a medium-chain fatty acyl-CoA + 5 malonyl-CoA + 5 (S)-methylmalonyl-CoA + 22 NADPH + 32 H+ => a mycoketide-CoA + 10 coenzyme A + 10 CO2 + 22 NADP+ + 11 H2O (EC 2.3.1.295; RXN-17308)
   enzyme: mycoketide-CoA synthase [Mycobacterium tuberculosis], encoded by pks12 (Rv2048c)
2. a mycoketide-CoA + H2O => a mycoketide + coenzyme A (EC 3.1.2.M2; RXN-17309)
   enzyme: mycoketide CoA thiolase, gene not recorded
3. a mycoketide + ATP => a mycoketide phosphate + ADP + H+ (EC 2.7.1.M2; RXN-17310)
   enzyme: mycoketide kinase, gene not recorded
4. a mycoketide phosphate + GDP-α-D-mannose => a β-D-mannosyl phosphomycoketide + GDP (EC 2.4.1.M6; RXN-17311)
   enzyme: mycoketide mannosyltranferase, gene not recorded

Genes (1): pks12
